MIBiG BGC0002161: scytalone, T3HN

Organism: Pestalotiopsis fici W106-1 (NCBI taxon 1229662)
Biosynthetic class: PKS
Locus: KI912112.1, positions 3633736-3671174. Evidence linking the locus to the compound: Heterologous expression; Gene expression correlated with compound production
Annotation: completeness unknown, quality questionable.

Compounds
- scytalone: SMILES C1[C@@H](CC(=O)C2=C(C=C(C=C21)O)O)O; database ids npatlas:NPA002735, pubchem:162567
- T3HN: SMILES OC1=C2C(C=CC=C2O)=CC(O)=C1

Genes, in cluster order
- PFICI_07100 (ETS82098.1): hypothetical protein
- PFICI_07101 (ETS82099.1): hypothetical protein. predicted role: biosynthetic; domain order SAT - PKS_KS(Iterative-KS) - PKS_AT - PT - ACP - PP-binding - Thioesterase
- PFICI_07102 (ETS82100.1): hypothetical protein
- PFICI_07103 (ETS82101.1): hypothetical protein. predicted role: biosynthetic, additional; domain order PKS_KR
- PFICI_07104 (ETS82102.1): hypothetical protein

References: PMID 28517364, PMID 31116900, doi:10.1111/mmi.13711, doi:10.1111/mmi.14281